Text mining of the figure suggests these Homo sapiens genes: MSC, ERF, MYB

Caption: MapMan overview of significant (FDR adjusted p ≤ 0.05 & log2 fold change ≥2) differentially expressed loci (SDEL) involved in biotic stress pathway, unique to PB1+Pi9, upon M. oryzae infection. SDEL are binned to MapMan functional categories and values represented as log2 fold change values. Red represents up-regulated loci and green represents down-regulated loci. JA, jasmonic acid; SA, salicylic acid; bZIP, basic region-leucine zipper; ERF, ethylene response factor; MAPK, mitogen-activated protein kinase; PR-protein, pathogenesis-related protein.
Paper: Understanding Host-Pathogen Interactions with Expression Profiling of NILs Carrying Rice-Blast Resistance Pi9 Gene. Priyanka Jain, et al. Front Plant Sci. 2017;8:93. PMC5322464, F3
Pathway figure: MapMan overview of significant (FDR adjusted p ≤ 0.05 & log2 fold change ≥2) differentially expressed loci (SDEL) involved in biotic stress pathway, unique to PB1+Pi9, upon M
